Pathway figure: Agonist (e.g., serotonin) binds serotonin receptors
Paper: G Protein-Coupled Receptors (GPCRs)-Mediated Calcium Signaling in Ovarian Cancer: Focus on GPCRs activated by Neurotransmitters and Inflammation-Associated Molecules. Dragoș-Valentin Predescu, et al. Int J Mol Sci. 2019 Nov;20(22):5568. PMC6888001, F4

Caption: The agonist (e.g., serotonin) binds serotonin receptors. 5-HT2A, 5-HT2B, 5-HT2C, 5-HT4, 5-HT6, and 5-HT7 receptors couple the PLC signaling pathway with a stimulatory effect (+) that triggers intracellular calcium release (↑ Ca2+), while 5-HT1 couples the AC signaling pathway with an inhibitory effect (-) that induces cAMP decrease (↓ cAMP). Serotonin receptors have increased mRNA expression in ovarian cancer cells and interfere with SSRI effects in ovarian cancer patients.
